ROBO2 mutation
KEGG variant 6092v1, Homo sapiens
Type: Loss of function
Gene: ROBO2  roundabout homolog 2 isoform ROBO2b precursor

## Variations
- mutations; OmimVar: 602431

## Networks
- IgSF CAM signaling (nt06546)

## Diseases
- Vesicoureteral reflux (H01037)

## References
- Lu W et al. Disruption of ROBO2 is associated with urinary tract anomalies and confers risk of vesicoureteral reflux. Am J Hum Genet 80:616-32 (2007) doi:10.1086/512735
